Compound: Arylalkylamine
KEGG compound C01890
Also called: Aralkylamine

[Properties]
- Formula: NH2R

[Reactions]
- N-Acetylarylalkylamine + H2O <=> Arylalkylamine + Acetate (R04727, EC 3.5.1.76)

[Comment]
- Generic compound in reaction hierarchy
- R = arylalkyl group

[Cross-references]
- PubChem: 5003
